3-Hydroxypropenoate (cpd08857) in ModelSEED biochemistry

formula C3H3O3, charge -1, mass 87.0; SMILES O=C([O-])/C=C/O; InChIKey ZJKIBABOSPFBNO-OWOJBTEDSA-M

KEGG C12069; MetaCyc CPD-1135

Consumed in:
- 3-Hydroxypropenoate <=> 3-Oxopropanoate (rxn57628)
- 3-Hydroxypropenoate => H2O + Propynoate (rxn59463)